Organism: Homo sapiens

Regulation collected from pathway and interaction resources:
- GDF11 (Growth/differentiation factor 11) acts on [this complex] [CellChatDB, CellPhoneDB, HPMR, ICELLNET; PMID 12414726, 16845371]
- MSTN (Growth/differentiation factor 8) acts on [this complex] [CellChatDB, CellPhoneDB; PMID 16330774, 27340210]

Intercellular roles and location: adhesion, cell adhesion, cell surface, extracellular, intracellular, plasma membrane, plasma membrane transmembrane, receptor, transmembrane

Target: ACVR2A+TGFBR1
Identifier: complex of P27037_P36897